Nfx1 (MGI:MGI:1921414)
Organism: Mus musculus
Type: Gene Ontology causal activity model

Annotated activities:
- Nfx1 acts causally upstream of or within negative regulation of MHC class II biosynthetic process [direct assay: PMID 12047746]
- Nfx1 acts causally upstream of or within negative regulation of transcription by RNA polymerase II [direct assay: PMID 12047746]
- Nfx1 has protein binding; input Sertad1 [physical interaction: PMID 11331592]
- Nfx1 has protein binding; input Sertad2 [physical interaction: PMID 11331592]